BPY2 (basic charge, Y-linked, 2)
Signalling relations curated in SPIKE. Organism: Homo sapiens.

Interacts with: UBE3A (IP) [PMID 16713569]; MAP1S (Y2H) [PMID 14627543]